Organism: Escherichia coli K-12 MG1655
EC: 3.1.1.45
Location: Cytoplasmic
General function: Involved in hydrolase activity
Specific function: 4-carboxymethylenebut-2-en-4-olide + H(2)O = 4-oxohex-2-enedioate

Reactions
5-Fluoromuconolactone + Water <=> 2-Maleylacetate + Hydrofluoric acid
4-Fluoromuconolactone + Water <=> 2-Maleylacetate + Hydrofluoric acid
2,3,5-Trichlorodienelactone + Water <=> 2,3,5-Trichloromaleylacetate
3-Chloro-2-methyldienelactone + Water <=> 3-Chloro-2-methylmaleylacetate
2-Chloro-5-methyl-cis-dienelactone + Water <=> 2-Chloro-5-methylmaleylacetate
Hydrofluoric acid + Water => 2-Maleylacetate + hydrofluoric acid
5-Fluoromuconolactone + Water => 2-Maleylacetate + hydrofluoric acid

Metabolites
2,5-Dichloro-4-oxohex-2-enedioate; 2,5-Dichloro-carboxymethylenebut-2-en-4-olide; 2-Maleylacetate; 4-Oxohex-2-enedioate; Cis-2-Chloro-4-carboxymethylenebut-2-en-1,4-olide; Cis-4-Carboxymethylenebut-2-en-4-olide; cis-Acetylacrylate; Trans-4-Carboxymethylenebut-2-en-4-olide; Water

Gene Ontology
Function: catalytic activity; hydrolase activity

References
PMID 9278503, PMID 16738553, PMID 16397293

Protein: Putative carboxymethylenebutenolidase (ysgA, b3830, UniProt P56262); also called Dienelactone hydrolase, DLH